Category: Gastric cancer tissues
Organism: Homo sapiens
Source: UniProt tissue, tissue

Members (4):
MYCT1, RUNX3, TACC1, WNT6